OR52N4 (olfactory receptor, family 52, subfamily N, member 4)
Signalling relations curated in SPIKE. Organism: Homo sapiens.

Member of: Olfactory receptors-F52 (family)